Organism: Burkholderia
Source: RegPrecise 3
Regulator type: Transcription factor
Genomes: Burkholderia pseudomallei K96243 (1 genes); Burkholderia phymatum STM815 (1 genes); Burkholderia sp. 383 (1 genes)
Most common sites: GATGTATC-(1)-ATGACAAT-(6)-ATTGTATT, GATGTATT-(1)-ATGACAAT-(6)-ATTGTAAT, ATTGCACC-(1)-AGGTCAAT-(6)-ATTGCACT

Regulated gene orthologs, most conserved first:
- PF01965 (ThiJ/PfpI domain-containing protein): 2 of 3 genomes (BPSS0450, Bphy_5570)
- COG0730 (Predicted permeases): 1 of 3 genomes (Bcep18194_C7709)

Regulog: PdxQ3 - Burkholderia
Biological process: Metabolite transport; Pyridoxine/pyridoxal homeostasis
Regulator family: GntR/MocR
